Regulon: T-box(Gly) regulon
Species: Bacillus subtilis subsp. subtilis str. 168
Database: RegPrecise 3
Biological process: Amino acid metabolism
Effector: Gly-tRNA
Regulator family: RF00230
Regulog: T-box(Gly) - Bacillales
Regulator type: RNA regulatory element
Size: 2 genes in 1 operons
Method: comparative genomics reconstruction; positions are relative to the first gene's start codon

Regulated operons:
- glyQ-glyS. Element: ATATGTTGCAGTGAG... at -258 (score 96.8). Genes: glyQ (BSU25270): Glycyl-tRNA synthetase alpha chain (EC 6.1.1.14); glyS (BSU25260): Glycyl-tRNA synthetase beta chain (EC 6.1.1.14).
